# EPB41L3
Organism: Homo sapiens
Identifier: Q9Y2J2
Protein name: Band 4.1-like protein 3

Regulation collected from pathway and interaction resources:
1. Signalling regulators without a cited paper, each acts on EPB41L3: CDK2 [HPRD, PhosphoSite, iPTMnet, phosphoELM]
2. ERG (Transcriptional regulator ERG) represses transcription of EPB41L3 [SIGNOR, TRRUST, DoRothEA confidence D; PMID 20860828]
3. hsa-miR-223-3p targets the mRNA of EPB41L3 [miRTarBase, miRecords; PMID 21628394]
4. Phosphorylation at Thr466 by CDK2 [PhosphoSite]
5. Phosphorylation at Thr467 by CDK2 [PhosphoSite]
6. Phosphorylation at Ser960 by CDK2 [PhosphoSite]
7. Phosphorylation at Ser962 by CDK2 [HPRD, PhosphoSite, phosphoELM]
8. Binding partners, no direction known: ABL1 [DOMINO, SPIKE; PMID 17474147]; CADM1 [HINT, HPRD, SPIKE; PMID 12234973, 21131357, 24366813, 16713569]; CEP152 [HPRD, SPIKE; PMID 12421765, 17145710]; CLNS1A [HINT, HPRD; PMID 16368544, 24366813, 33961781, 35271311]; CNTNAP2 [HPRD, SPIKE; PMID 12542678, 16713569]; CRK [DOMINO, SPIKE; PMID 17474147]; FYN [DOMINO, SPIKE; PMID 17474147]; IGSF21 [HPRD, SPIKE; PMID 16169070, 17145710]; MBIP [HPRD, SPIKE; PMID 16189514, 16713569]; SRC [DOMINO, SPIKE; PMID 17474147]; YWHAB [DOMINO, HINT, HPRD, IntAct, Lit-BM-17, SPIKE; PMID 15324660, 11996670, 16368544, 17353931, 24255178, 24366813, 16713569]; YWHAG [DOMINO, HINT, HPRD, IntAct, Lit-BM-17, SPIKE; PMID 15324660, 11996670, 17353931, 24366813, 33961781, 36931259, 15116094, 20936779, 16713569]; YWHAH [HINT, HPRD, Lit-BM-17, SPIKE; PMID 11996670, 15116094, 24366813, 36931259, 16713569]; YWHAQ [HINT, HPRD, IntAct, SPIKE; PMID 16368544, 17353931, 24366813, 33961781, 36931259, 17145710]; YWHAZ [DOMINO, HINT, HPRD, IntAct, SPIKE; PMID 15324660, 16368544, 17353931, 33961781, 17145710]

Intercellular roles and location: intracellular, intracellular intercellular related, plasma membrane, transmembrane, transmembrane predicted